# C-5 sterol desaturase (ERG3, UniProt P32353)

Organism: Saccharomyces cerevisiae S288C
EC: 1.14.19.20

## Function
Catalyzes the introduction of a C-5 double bond in the B ring of ergosterol. May contribute to the regulation of ergosterol biosynthesis.

## Reactions catalysed
Episterol + Hydrogen Ion + Oxygen + ferrocytochrome c => 5,7,24(28)-Ergostatrienol + Water + ferricytochrome c
5a-cholesta-7,24-dien-3B-ol => 7-Dehydrodesmosterol